# 2,3-diaminopropanoate ammonia-lyase (adding water; pyruvate-forming)
KEGG reaction R00195

Equation
2,3-Diaminopropanoate + H2O <=> Pyruvate + 2 Ammonia

Compounds
* H2O (C00001, H2O)
* Ammonia (C00014, NH3)
* Pyruvate (C00022, C3H4O3)
* 2,3-Diaminopropanoate (C06393, C3H8N2O2)

Substrate-product pairs
* Pyruvate / 2,3-Diaminopropanoate (RC01176)

Enzymes
* diaminopropionate ammonia-lyase (EC 4.3.1.15)

Cross-references
* RHEA: 22087
